Riboflavin Metabolism (SMP0002354, PW002443)

Organism: Saccharomyces cerevisiae
Category: Metabolite Pathway / Metabolic

Description:
Riboflavin metabolism can happen in two different sets of reactions a) Guanosine triphosphate reacts with water through a GTP cyclohydrolase resulting in the release of formic acid, pyrophosphate and 2,5-Diamino-6-(1-D-ribosylamino)pyrimidin-4(3H)-one 5'-phosphate. The latter compound then reacts with a NADH dependent 2,5-diamino-6-(ribosylamino)-4(3H)-pyrimidinone 5'-phosphate reductase resulting in the release of NAD and 2,5-Diamino-6-(1-D-ribitylamino)pyrimidin-4(3H)-one 5'-phosphate. The latter compound reacts through a tRNA pseudouridine synthase 8 / 2,5-diamino-6-(5-phospho-D-ribitylamino)-pyrimidin-4(3H)-one deaminase resulting in the release of 5-Amino-2,6-dioxy-4-(5'-phospho-D-ribitylamino)pyrimidine. b)Ribulose 5-phosphate reacts with 3,4-dihydroxy 2-butanone 4-phosphate synthase resulting in the release of formic acid and 1-Deoxy-L-glycero-tetrulose 4-phosphate. The latter compound reacts with a 5-Amino-6-ribitylamino uracil through a 6,7-dimethyl-8-ribityllumazine synthase resulting the release of 6,7-dimethyl-8-(D-ribityl)lumazine. The latter compound reacts with a riboflavin synthase resulting in the release of 5-Amino-6-ribitylamino uracil and Riboflavin. The Riboflavin reacts with an ATP driven riboflavin synthase resulting in the release of ADP and Flavin mononucleotide. The latter compound reacts with an ATP driven FAD synthetase resulting in the release of pyrophosphate and FAD.

Reactions:
1. D-Ribulose 5-phosphate => 1-Deoxy-L-glycero-tetrulose 4-phosphate + Formic acid; catalysed by 3,4-dihydroxy 2-butanone 4-phosphate synthase (RIB3); EC 4.1.99.12
2. 3 Water + Guanosine triphosphate => 2,5-Diamino-6-(1-D-ribosylamino)pyrimidin-4(3H)-one 5'-phosphate + Pyrophosphate + Formic acid; catalysed by GTP cyclohydrolase II (RIB1); EC 3.5.4.25
3. NADH + 2,5-Diamino-6-(1-D-ribosylamino)pyrimidin-4(3H)-one 5'-phosphate + Hydrogen Ion => 2,5-Diamino-6-(1-D-ribitylamino)pyrimidin-4(3H)-one 5'-phosphate + NAD; catalysed by 2,5-diamino-6-(ribosylamino)-4(3H)-pyrimidinone 5'-phosphate reductase (RIB7); EC 1.1.1.302
4. 2,5-Diamino-6-(1-D-ribitylamino)pyrimidin-4(3H)-one 5'-phosphate => 5-Amino-2,6-dioxy-4-(5'-phospho-D-ribitylamino)pyrimidine; catalysed by tRNA pseudouridine synthase 8 / 2,5-diamino-6-(5-phospho-D-ribitylamino)-pyrimidin-4(3H)-one deaminase (RIB2); EC 5.4.99.28,3.5.4.26
5. 1-Deoxy-L-glycero-tetrulose 4-phosphate + 5-Amino-6-ribitylamino uracil => 6,7-dimethyl-8-(D-ribityl)lumazine; catalysed by 6,7-dimethyl-8-ribityllumazine synthase (RIB4); EC 2.5.1.78
6. 6,7-dimethyl-8-(D-ribityl)lumazine => Riboflavin + 5-Amino-6-ribitylamino uracil; catalysed by riboflavin synthase (RIB5); EC 2.5.1.9
7. Riboflavin + Adenosine triphosphate => Adenosine diphosphate + Flavin Mononucleotide; catalysed by riboflavin kinase (FMN1); EC 2.7.1.26
8. Flavin Mononucleotide + Adenosine triphosphate => Pyrophosphate + FAD; catalysed by FAD synthetase (FAD1); EC 2.7.7.2

Proteins:
6,7-dimethyl-8-ribityllumazine synthase (RIB4, P50861); 3,4-dihydroxy 2-butanone 4-phosphate synthase (RIB3, Q99258); GTP cyclohydrolase II (RIB1, P38066); tRNA pseudouridine synthase 8 / 2,5-diamino-6-(5-phospho-D-ribitylamino)-pyrimidin-4(3H)-one deaminase (RIB2, Q12362); 2,5-diamino-6-(ribosylamino)-4(3H)-pyrimidinone 5'-phosphate reductase (RIB7, P33312); FAD synthetase (FAD1, P38913); riboflavin kinase (FMN1, Q03778); riboflavin synthase (RIB5, P38145)

Metabolites:
1-Deoxy-L-glycero-tetrulose 4-phosphate; 2,5-Diamino-6-(1-D-ribitylamino)pyrimidin-4(3H)-one 5'-phosphate; 2,5-Diamino-6-(1-D-ribosylamino)pyrimidin-4(3H)-one 5'-phosphate; 5-Amino-2,6-dioxy-4-(5'-phospho-D-ribitylamino)pyrimidine; 5-Amino-6-ribitylamino uracil; 6,7-dimethyl-8-(D-ribityl)lumazine; Adenosine diphosphate; Adenosine triphosphate; D-Ribulose 5-phosphate; FAD; Flavin Mononucleotide; Formic acid; Guanosine triphosphate; Hydrogen Ion; NAD; NADH; Pyrophosphate; Riboflavin; Water

References:
PMID 26476454, PMID 10592173, PMID 8091857, PMID 7813418, PMID 24374639, PMID 8488729, PMID 8203148, PMID 9178509, PMID 9169874, PMID 9169867, PMID 17322287, PMID 7559556, PMID 7814407